Pathway figure: Differentiated regulation of immune-response related genes between LUAD and LUSC subtypes of lung cancers
Paper: Differentiated regulation of immune-response related genes between LUAD and LUSC subtypes of lung cancers. Mengzhu Chen, et al. Oncotarget. 2017 Jan 3;8(1):133-144. PMC5352059, Figure 4
Automatic matches of the figure's words to Homo sapiens gene names (unchecked): IL18, TOLLIP, MYD88, TIRAP, IL6, LBP, CD14, NFKB1, TAB2, LY96, FOS, RIPK1, CD40, CD80, CTSK, TRA, PTPN6, CTLA4, CDA, LCK, CBLB, FYN, DLG1, CD3G, LCP2, NCK1, PAK1, CD3E, GRAP2, LAT, VAV2, RHOA, GRB2, IL2, IL4, IL10, SOST, IFNG, CSF2, CDK4, CARD11, BCL10, MAL, DAO, ICOS, PIK3CA

Caption: Each gene box is equally divided into ten pieces, sequentially representing the five stages (IA, IB, II, III, and IV) of LUAD and LUSC. Colors represent the scaled relative abundances of log2-transformed RPKM ratio (tumor/normal) values. A. Expression changes of DEIRGs in the Toll-like receptor signaling pathway. B. Expression changes of DEIRGs in the T cell receptor signaling pathway.
